Synechococcus elongatus PCC 7942: enzymatic reactions outside pathways, EC 4.2

Source: SynelCyc

Reactions:
- 5-chloro-5-deoxy-D-ribonate <=> 5-chloro-4-hydroxy-2-oxopentanoate + H2O (EC 4.2.1; RXN-11717)
   enzyme: dihydroxy-acid dehydratase, encoded by ilvD (SYNPCC7942_0626)
- CDP-α-D-glucose <=> H2O + CDP-4-dehydro-6-deoxy-D-glucose (EC 4.2.1.45; CDP-GLUCOSE-46-DEHYDRATASE-RXN)
   enzyme: CDP-glucose 4,6-dehydratase, encoded by rfbG (SYNPCC7942_0061)
- (2R,3S)-3-isopropylmalate <=> (2S)-2-isopropylmalate (EC 4.2.1.33; RXN-13163)
   enzyme: 3-isopropylmalate dehydratase, small subunit, encoded by leuD (SYNPCC7942_2548); located in cytosol
   enzyme: 3-isopropylmalate dehydratase, large subunit, encoded by leuC (SYNPCC7942_1898)
- cyanate + hydrogen carbonate + 3 H+ <=> ammonium + 2 CO2 (EC 4.2.1.104; RXN-12893)
   enzyme: cyanate lyase, encoded by cynS (SYNPCC7942_2104)
- a (3R,5Z)-3-hydroxydodec-5-enoyl-[acp] <=> H2O + a (2E,5Z)-dodeca-3,5-dienoyl-[acp] (EC 4.2.1.59; RXN0-2144)
   enzyme: beta-hydroxyacyl-(acyl-carrier-protein) dehydratase FabZ, encoded by fabZ (SYNPCC7942_0930); located in cytosol
- 4α-hydroxy-tetrahydrobiopterin <=> a 7,8-dihydrobiopterin + H2O (EC 4.2.1.96; RXN-7908)
   enzyme: pterin-4a-carbinolamine dehydratase, encoded by phhB (SYNPCC7942_1636)
- a DNA containing an apurinic/apyrimidinic site <=> a 5'-phosphopolynucleotide + a DNA with 3'-terminal unsaturated sugar (EC 4.2.99.18; 4.2.99.18-RXN)
   enzyme: endonuclease III, encoded by end3 (SYNPCC7942_0447)
- H+ + prephenate <=> 2-oxo-3-phenylpropanoate + H2O + CO2 (EC 4.2.1.51; PREPHENATEDEHYDRAT-RXN)
   enzyme: Prephenate dehydratase, encoded by pheA (SYNPCC7942_0881); located in cytosol
- (2R,3S)-2-methylisocitrate <=> cis-2-methylaconitate + H2O (EC 4.2.1.99; 4.2.1.99-RXN)
   enzyme: aconitate hydratase 2, encoded by acnB (SYNPCC7942_0903); located in cytosol
- (1S,2R)-1-C-(indol-3-yl)glycerol 3-phosphate + L-serine <=> L-tryptophan + H2O + D-glyceraldehyde 3-phosphate (EC 4.2.1.20; TRYPSYN-RXN)
   enzyme: tryptophan synthase, encoded by trpB (SYNPCC7942_2143) + trpA (SYNPCC7942_0411)
- citrate <=> D-threo-isocitrate (EC 4.2.1.3; RXN-14047)
   enzyme: aconitate hydratase 2, encoded by acnB (SYNPCC7942_0903); located in cytosol
- carbonic acid <=> H2O + CO2 (EC 4.2.1.1; CARBODEHYDRAT-RXN)
   enzyme: Carbonate dehydratase, encoded by icfA (SYNPCC7942_1447), ecaA (SYNPCC7942_1388)
   enzyme: carbonate dehydratase, encoded by ccmM (SYNPCC7942_1423)
   enzyme: carbonic anhydrase, encoded by anL45 (SYNPCC7942_B2619)
- D-ribofuranose 5-phosphate + uracil <=> H2O + pseudouridine 5'-phosphate (EC 4.2.1.70; RXN0-5398)
   enzyme: Pseudouridine synthase, Rsu, encoded by rsuA2 (SYNPCC7942_1514), rsuA1 (SYNPCC7942_1010)
   enzyme: Pseudouridine synthase, RluD, encoded by rluD (SYNPCC7942_1112)
